Neopterin
Mus musculus, Comparative Toxicogenomics Database, MeSH D019798

Interactions in context:
- EPO protein promotes the reaction [GCH1 protein results in increased chemical synthesis of Neopterin] (PMID 25490417)
- GCH1 protein results in increased chemical synthesis of Neopterin (PMID 25490417)
